Ortholog: vitamin B6 transporter
KEGG ortholog K29030
Symbol: TPN1
